MNXR182351: RXN-9703.c.metaexp.NAD_NADH

Reaction: NADH + (9Z,12Z)-octadecadienoate + H(+) + O2 = NAD(+) + (12R,13S)-epoxy-(9Z)-octadecenoate + H2O
Mass and charge balanced.
EC numbers: 1.14.13.-

The same reaction in each source database:
- ModelSEED rxn37426 (RXN-9703.c.metaexp.NAD_NADH): NADH + O2 + H+ + Linoleate = H2O + NAD + Vernolic acid
- ModelSEED rxn37428 (RXN-9703.v.metaexp.NAD_NADH): NADH + O2 + H+ + Linoleate = H2O + NAD + Vernolic acid
